A compound

Properties
  Formula: C15H24O3
  Exact mass: 252.1725
  Mol weight: 252.35

Classification
  Phytochemical compounds > Terpenoids > Sesquiterpenoids (C15) > Others

The compound described above: Cuauhtemone
KEGG compound C09645

Cross-references
  CAS: 52483-04-2
  PubChem: 11835
  ChEBI: 3935
  KNApSAcK: C00003119
  NIKKAJI: J9.938D
